PCDHGB7 (Homo sapiens): relations recorded in Comparative Toxicogenomics Database
Pathway Commons computed the links between genes from records about chemicals. Many just mean that two genes share a chemical or a treatment in the cited papers.

PCDHGB7 is affected by CGP 52608 [PMID 28238834]; N(alpha)-methyl-L-tryptophan [PMID 31054353]; aflatoxin B1 [PMID 27153756]; amosite asbestos [PMID 29626692]; arsenite(3-) [PMID 23974009]; crocidolite asbestos [PMID 29626692]; doxorubicin [PMID 29803840]; fonofos [PMID 22847954]; parathion [PMID 22847954]; sodium arsenite [PMID 34032870]; terbufos [PMID 22847954]; valproic acid [PMID 29154799].
PCDHGB7 is in a complex with RORA.